T21B14.6, T21B14_107, T23B7.6 (Delta(12)-fatty-acid desaturase, P46313), Arabidopsis thaliana
============================================================

Lipid metabolism enzyme curated in SwissLipids (SLP:000000808). Curated reactions: 5.

1. (9Z)-tetradecenoyl-CoA + 2 [Fe(II)-cytochrome b5] + 2 H+ + O2 => (9Z,12Z)-tetradecadienoyl-CoA + 2 [Fe(III)-cytochrome b5] + 2 H2O (RHEA:42177)
2. (9Z)-pentadecenoyl-CoA + 2 [Fe(II)-cytochrome b5] + 2 H+ + O2 => (9Z,12Z)-pentadecadienoyl-CoA + 2 [Fe(III)-cytochrome b5] + 2 H2O (RHEA:42193)
3. (9Z)-heptadecenoyl-CoA + 2 [Fe(II)-cytochrome b5] + 2 H+ + O2 => (9Z,12Z)-heptadecadienoyl-CoA + 2 [Fe(III)-cytochrome b5] + 2 H2O (RHEA:42197)
4. 2 [Fe(II)-cytochrome b5] + O2 + (9Z)-hexadecenoyl-CoA + 2 H(+) => 2 H2O + (9Z,12Z)-hexadecadienoyl-CoA + 2 [Fe(III)-cytochrome b5] (RHEA:45097)
5. 2 [Fe(II)-cytochrome b5] + O2 + 2 H(+) + (9Z)-octadecenoyl-CoA => 2 H2O + (9Z,12Z)-octadecadienoyl-CoA + 2 [Fe(III)-cytochrome b5] (RHEA:25857)